Regulon: opcR regulon
Species: Bacillus subtilis 168
Database: SubtiWiki
Description: transcription repressor
Regulator gene: negative transcriptional regulator of choline uptake systems
Function: regulation of choline uptake
Locus: BSU_33840
References: PMID 23960087

Repressed targets (8):
Operon opuBA-opuBB-opuBC-opuBD
  - opuBA (BSU_33730), choline and arsenocholine ABC transporter (ATP-binding protein)
  - opuBB (BSU_33720), choline and arsenocholine ABC transporter (membrane protein)
  - opuBC (BSU_33710), choline and arsenocholine ABC transporter (binding protein)
  - opuBD (BSU_33700), choline and arsenocholine ABC transporter (membrane protein)
Operon opuCA-opuCB-opuCC-opuCD
  - opuCA (BSU_33830), glycine betaine/carnitine/choline/arsenobetaine/arsenocholine ABC transporter (ATP-binding protein)
  - opuCB (BSU_33820), glycine betaine/carnitine/choline/arsenobetaine/arsenocholine ABC transporter
  - opuCC (BSU_33810), glycine betaine/carnitine/choline/arsenobetaine/arsenocholine ABC transporter (binding protein)
  - opuCD (BSU_33800), glycine betaine/carnitine/choline/arsenobetaine/arsenocholine ABC transporter
